Model depicting the role of Hog1 during arsenite exposure
Mitogen-Activated Protein Kinase Hog1 Mediates Adaptation to G1 Checkpoint Arrest during Arsenite and Hyperosmotic Stress . Iwona Migdal, et al. Eukaryot Cell. 2008 Aug;7(8):1309-1317. PMC2519783, FIG. 5

Model depicting the role of Hog1 during arsenite exposure. Long-term exposure to arsenite results in Hog1-independent cell cycle arrest in G1 and G2/M. After a transient delay, wild-type cells adapt and resume growth despite the presence of arsenite. In contrast, cells lacking Hog1 are not able to exit the G1 arrest to restart the cell cycle. When Hog1 is absent, stimulation of the Sho1/Mbs2 branch of the HOG pathway results in cross talk signaling to the pheromone pathway, phosphorylation of the MAPK Fus3, and activation of mating response, including G1 cell cycle arrest. However, suppressing cross talk signaling in the hog1Δ mutant by deleting SHO1 and MSB2 does not relieve arsenite-induced persistent G1 delay. This suggests that Hog1 itself may regulate specific targets to promote adaptation to G1 cell cycle arrest. Indeed, we found that arsenite-induced G1 arrest is associated with stabilization of the Cdk inhibitor Sic1 and that Hog1 is required to induce Sic1 degradation and promote exit from G1 phase. In addition, Hog1 downregulates the activity of the glycerol channel Fps1 to reduce arsenite influx (). As(III), arsenite.

Possible Homo sapiens genes, matched automatically to the figure's text: MAPKAP1, BMPR2, BUB1B, STK24, CDC42
